a cis-delta17-3-hydroxyC36:1-[acp] (cpd28451) in ModelSEED biochemistry

formula C50H94N3O10PR2S, charge 0; SMILES *[NH2+][C@@H](COP(=O)([O-])OCC(C)(C)[C@@H](O)C(=O)NCCC(=O)NCCSC(=O)C[C@H](O)CCCCCCCCCCCCC/C=C\CCCCCCCCCCCCCCCCCC)C(*)=O

Synonyms: cis-delta17-3-hydroxyC36-ACPs

MetaCyc cis-delta17-3-hydroxyC36-ACPs

Formed in:
- NADPH + H+ + a cis-delta17-3-oxo-C36:1-[acp] <=> NADP + a cis-delta17-3-hydroxyC36:1-[acp] (rxn26711, EC 1.1.1.100, 1.1.1.M9)
Consumed in:
- a cis-delta17-3-hydroxyC36:1-[acp] <=> H2O + a trans-delta2-cis-delta17-C36:2-[acp] (rxn26720)